Schematic diagram illustrating potential interactions and changes in Ten-m3 KOs
Downstream mediators of Ten-m3 signalling in the developing visual pathway. Kelly A. Glendining, et al. BMC Neurosci. 2017;18:78. PMC5718065, F8

Schematic diagram illustrating potential interactions and changes in Ten-m3 KOs. a In WT mice, Ten-m3 acts to repress Zic2, a promoter of EphB1 transcription. Ten-m3 also promotes EphA7 expression. These interactions may be direct or indirect. Other interactions are also possible. For example, Ten-m3’s regulation of EphA7 may involve or be downstream of its interaction with Zic2 (not shown). b In Ten-m3 KO mice the repression of Zic2 is removed and thus Zic2 is upregulated which in turn drives increased expression of EphB1. The positive regulation of EphA7 by Ten-m3 is also removed causing a reduced expression of EphA7 compared to WT

Text mining of the figure suggests these Homo sapiens genes: ZIC2, EPHB1, EPHA7
Text mining of the figure suggests these Mus musculus genes: Zic2, Ephb1, Epha7
